Organism: Vibrio cholerae serotype O1 (strain M66-2)

Sub-pathway: L-valine from pyruvate
Step 2 of 4: Ketol-acid reductoisomerase (NADP(+)), gene ilvC (VCM66_0161), UniProt C3LQ01, EC 1.1.1.86
  (2R)-2,3-dihydroxy-3-methylbutanoate + NADP(+) = (2S)-2-acetolactate + NADPH + H(+) [RHEA:22068]
  (2R,3R)-2,3-dihydroxy-3-methylpentanoate + NADP(+) = (S)-2-ethyl-2-hydroxy-3-oxobutanoate + NADPH + H(+) [RHEA:13493]
  Cofactors: Mg(2+)
  Evidence for the pathway: by sequence model
Step 3 of 4: Dihydroxy-acid dehydratase, gene ilvD (VCM66_0028), UniProt C3LPA1, EC 4.2.1.9
  (2R)-2,3-dihydroxy-3-methylbutanoate => 3-methyl-2-oxobutanoate + H2O [RHEA:24809]
  (2R,3R)-2,3-dihydroxy-3-methylpentanoate => (S)-3-methyl-2-oxopentanoate + H2O [RHEA:27694]
  Cofactors: [2Fe-2S] cluster, Mg(2+)
  Function: Functions in the biosynthesis of branched-chain amino acids. Catalyzes the dehydration of (2R,3R)-2,3-dihydroxy-3-methylpentanoate (2,3-dihydroxy-3-methylvalerate) into 2-oxo-3-methylpentanoate (2-oxo-3-methylvalerate) and of (2R)-2,3-dihydroxy-3-methylbutanoate (2,3-dihydroxyisovalerate) into 2-oxo-3-methylbutanoate (2-oxoisovalerate), the penultimate precursor to L-isoleucine and L-valine, respectively.
  Evidence for the pathway: by sequence model

Pathway: L-valine biosynthesis (amino-acid biosynthesis) in Vibrio cholerae serotype O1 (strain M66-2).
